(R)-mevalonate biosynthesis in Oryza sativa subsp. indica (Rice)

Class: Metabolic intermediate biosynthesis

Sub-pathway: (R)-mevalonate from acetyl-CoA
Step 3 of 3: 3-hydroxy-3-methylglutaryl-coenzyme A reductase 1, gene HMG1, UniProt A2X8W3, EC 1.1.1.34
  (R)-mevalonate + 2 NADP(+) + CoA = (3S)-3-hydroxy-3-methylglutaryl-CoA + 2 NADPH + 2 H(+) [RHEA:15989]
  Location: Endoplasmic reticulum membrane; Multi-pass membrane protein
  Function: Catalyzes the synthesis of mevalonate. The specific precursor of all isoprenoid compounds present in plants.
